Gpr56: innate immunity interactions
Curated in InnateDB. Organism: Mus musculus.

- Tal1 interacts with Gpr56 (physical association; Gpr56 dna). chromatin immunoprecipitation assay, hematopoietic progenitor cell, hematopoietic cell line, PMID 19346495